KCNJ2 (Homo sapiens): relations recorded in HumanCyc
The pairs below are inferred automatically from reactions and complexes. Any citations are for those, not for the pair itself.

KCNJ2 catalyses a step that follows the step catalysed by SLC24A1.
KCNJ2 catalyses a step that precedes the step catalysed by SLC24A1.
KCNJ2 controls transport of the chemical potassium(1+) [PMID 9023774, 9230439, 9452476, 9831708, 10025409, 10219239 and 51 more].